MNXR175223: endodeoxyribonuclease (apurinic or apyrimidinic)

Reaction: 5-Phosphopolynucleotides + 3-terminal-unsaturated-sugars = DNA-containing-abasic-Sites
Not balanced or not checked.
Compounds:
- 5-Phosphopolynucleotides (MNXM488486; seedM:cpd22161), C5H6O9P2*3, charge -3, SMILES [*]OP(=O)([O-])O[C@H]1[C@@H]([*])[C@H]([*])O[C@@H]1COP(=O)([O-])[O-]
- 3-terminal-unsaturated-sugars (MNXM728825; seedM:cpd22083), C10H14O11P2*2, charge -2, SMILES [*]OP(=O)([O-])OC[C@H]1O[C@@H]([*])C[C@@H]1OP(=O)([O-])OC[C@H](O)/C=C/C=O
- DNA-containing-abasic-Sites (MNXM738921; seedM:cpd26908), C15H22O20P4*4, charge -4, SMILES [*]OP(=O)([O-])OC[C@H]1O[C@@H]([*])C[C@@H]1OP(=O)([O-])OC[C@H]1O[C@@H](O)C[C@@H]1OP(=O)([O-])OC[C@H]1O[C@@H]([*])C[C@@H]1OP(=O)([O-])O[*]
EC numbers: 4.2.99.18 (DNA-(apurinic or apyrimidinic site) lyase)

The same reaction in each source database:
- ModelSEED rxn18958 (endodeoxyribonuclease (apurinic or apyrimidinic); 4.2.99.18-RXN.c; AP endonuclease class I; AP lyase; AP site-DNA 5'-phosphomonoester-lyase; DNA-(apurinic or apyrimidinic site) 5'-phosphomonoester-lyase; DNA-(apurinic or apyrimidinic site) lyase; E. coli endonuclease III; Micrococcus luteus UV endonuclease; X-ray endonuclease III; deoxyribonuclease (apurinic or apyrimidinic); phage-T4 UV endonuclease): DNA-containing-abasic-Sites = 2 H+ + 3-terminal-unsaturated-sugars + 5-Phosphopolynucleotides
